mir430c-9 (ZFIN:ZDB-MIRNAG-090929-221)
GO-CAM causal activity model. Organism: Danio rerio.

Annotated activities:
- dre-mir-430c-9 acts causally upstream of or within ventricular system development [PMID 20448148]